Organism: Aspergillus niger (strain ATCC MYA-4892 / CBS 513.88 / FGSC A1513)

Sub-pathway: formate from formaldehyde (glutathione route)
Step 1 of 3: Putative glutathione-dependent formaldehyde-activating enzyme, gene An02g00080, UniProt A2QBH6, EC 4.4.1.22
  S-(hydroxymethyl)glutathione = glutathione + formaldehyde [RHEA:22488]
  Cofactors: Zn(2+)
  Evidence for the pathway: by sequence model

Pathway: formaldehyde degradation (one-carbon metabolism) in Aspergillus niger (strain ATCC MYA-4892 / CBS 513.88 / FGSC A1513).
